2-(4-(3-(1-(4-(2-aminopyrimidin-5-yl)phenyl)-1-cyclopropylethyl)-(1,2,4)oxadiazol-5-yl)pyrazol-1-yl)-N,N-dimethylacetamide
Rattus norvegicus, Comparative Toxicogenomics Database, MeSH C000597466

2-(4-(3-(1-(4-(2-aminopyrimidin-5-yl)phenyl)-1-cyclopropylethyl)-(1,2,4)oxadiazol-5-yl)pyrazol-1-yl)-N,N-dimethylacetamide results in decreased expression of mRNA:
- Gimap4, Ptgds, Tmeff1 (PMID 28167222)

2-(4-(3-(1-(4-(2-aminopyrimidin-5-yl)phenyl)-1-cyclopropylethyl)-(1,2,4)oxadiazol-5-yl)pyrazol-1-yl)-N,N-dimethylacetamide results in increased expression of mRNA:
- Clu (PMID 28167222)
